Candidate Homo sapiens genes, from OCR of the figure and alias matching: EML4, ALK, FGFR3
Candidate Mus musculus genes, from OCR of the figure and alias matching: Eml4, Alk, Fgfr3

Caption: New ceritinib resistance mechanisms and therapeutic strategies to overcome them were identified. A diagrammatic representation of the identified ceritinib resistance mechanisms mediated by anaplastic lymphoma kinase (ALK) mutation (left) and bypass pathway activation resulting from FGFR3 or cMET overexpression.
Paper: Fibroblast growth factor receptor 3 overexpression mediates ALK inhibitor resistance in ALK‐rearranged non–small cell lung cancer. Takuya Sakashita, et al. Cancer Sci. 2022 Nov;113(11):3888-3900. PMC9633314, F5
Pathway figure: Fibroblast growth factor receptor 3 overexpression mediates ALK inhibitor resistance in ALK‐rearranged non–small cell lung cancer
